One subsystem of Escherichia coli str. B substr. BL21(DE3) (BioModels MODEL2408040002), a genome-scale metabolic model of Escherichia coli: 1 reaction and 1 gene.
The model assigns no subsystems; reactions are grouped by the KEGG pathway of their KEGG reaction, so a group may be only a fragment of its pathway.

- ATP + L-Glutamate + TRNA (Glu) → AMP + L-Glutamyl-tRNA(Glu) + Diphosphate in the cytosol. Glutamyl-tRNA synthetase (EC 6.1.1.-, 6.1.1.17, 6.1.1.24), encoded by gltX [ECD_02306].

Subsystem: Aminoacyl-tRNA biosynthesis